# ACOT4 (acyl-CoA thioesterase 4)

Organism: Homo sapiens
Source: PhosphoSitePlus regulatory sites

Modified sites with a known effect (1):
- S392 phosphorylation: GGEPRAHsKAQEDAW | domain BAAT_C | function: protein stabilization; molecular association, regulation | process: carcinogenesis, induced | protein binding: HSP70 (disrupted) | PMID 33148467

Protein type: EC 3.1.2.2; Hydrolase; Lipid Metabolism - unsaturated fatty acid biosynthesis
UniProt: Q8N9L9
